Glycine biosynthesis in Erwinia tasmaniensis (strain DSM 17950 / CFBP 7177 / CIP 109463 / NCPPB 4357 / Et1/99)

Class: Amino-acid biosynthesis

Sub-pathway: glycine from L-serine
Step 1 of 1: Serine hydroxymethyltransferase, gene glyA (ETA_10130), UniProt B2VI25, EC 2.1.2.1
  (6R)-5,10-methylene-5,6,7,8-tetrahydrofolate + glycine + H2O = (6S)-5,6,7,8-tetrahydrofolate + L-serine [RHEA:15481]
  Cofactors: pyridoxal 5'-phosphate
  Location: Cytoplasm
  Function: Catalyzes the reversible interconversion of serine and glycine with tetrahydrofolate (THF) serving as the one-carbon carrier. This reaction serves as the major source of one-carbon groups required for the biosynthesis of purines, thymidylate, methionine, and other important biomolecules. Also exhibits THF-independent aldolase activity toward beta-hydroxyamino acids, producing glycine and aldehydes, via a retro-aldol mechanism.
  Evidence for the pathway: by sequence model
